Participants:
- cis-4-hydroxy-L-proline [cis-4-hydroxy-L-proline zwitterion]: CHEBI:63727; formula C5H9NO3, charge 0; SMILES O=C([O-])[C@@H]1C[C@H](O)C[NH2+]1
- NADP(+) [NADP(3−)]: CHEBI:58349; formula C21H25N7O17P3, charge -3; SMILES NC(=O)c1ccc[n+]([C@@H]2O[C@H](COP(=O)([O-])OP(=O)([O-])OC[C@H]3O[C@@H](n4cnc5c(N)ncnc54)[C@H](OP(=O)([O-])[O-])[C@@H]3O)[C@@H](O)[C@H]2O)c1
- Delta(1)-pyrroline-(4S)-hydroxy-2-carboxylate [(S)-4-hydroxy-1-pyrroline-2-carboxylate]: CHEBI:87834; formula C5H6NO3, charge -1; SMILES O=C([O-])C1=NC[C@@H](O)C1
- NADPH [NADPH(4−)]: CHEBI:57783; formula C21H26N7O17P3, charge -4; SMILES NC(=O)C1=CN([C@@H]2O[C@H](COP(=O)([O-])OP(=O)([O-])OC[C@H]3O[C@@H](n4cnc5c(N)ncnc54)[C@H](OP(=O)([O-])[O-])[C@@H]3O)[C@@H](O)[C@H]2O)C=CC1
- 2 x H(+) [hydron]: CHEBI:15378; formula H, charge 1; SMILES [H+]
Reaction SMILES (left to right): O=C([O-])[C@@H]1C[C@H](O)C[NH2+]1.NC(=O)C1=CC=C[N+]([C@@H]2O[C@H](COP(=O)([O-])OP(=O)([O-])OC[C@H]3O[C@@H](N4C=NC5=C4N=CN=C5N)[C@H](OP(=O)([O-])[O-])[C@@H]3O)[C@@H](O)[C@H]2O)=C1>>O=C([O-])C1=NC[C@@H](O)C1.NC(=O)C1=CN([C@@H]2O[C@H](COP(=O)([O-])OP(=O)([O-])OC[C@H]3O[C@@H](N4C=NC5=C4N=CN=C5N)[C@H](OP(=O)([O-])[O-])[C@@H]3O)[C@@H](O)[C@H]2O)C=CC1.[H+].[H+]
Status: approved, chemically balanced.

Enzymes curated in Swiss-Prot (1 proteins, 1 organisms):
- Pseudomonas aeruginosa (strain ATCC 15692 / DSM 22644 / CIP 104116 / JCM 14847 / LMG 12228 / 1C / PRS 101 / PAO1): lhpD, Delta(1)-pyrroline-2-carboxylate/Delta(1)-piperideine-2-carboxylate reductase (Q9I492; experimental; PMID:24649405)

Literature: PMID:24649405

These participants make up RHEA:47688: cis-4-hydroxy-L-proline + NADP(+) = Delta(1)-pyrroline-(4S)-hydroxy-2-carboxylate + NADPH + 2 H(+)
